Histamine H3 Antagonists
Homo sapiens, Comparative Toxicogenomics Database, MeSH D054828

Interactions in context:
- Histamine H3 Antagonists inhibits the reaction [alpha-methylhistamine binds to HRH3 protein] (PMID 31369746)
